SEED subsystem: Adenylylsulfate reductase

Literature:
Structure of adenylylsulfate reductase from the hyperthermophilic Archaeoglobus fulgidus at 1.6-A resolution. Fritz G Proceedings of the National Academy of Sciences of the United States of America 2002 Feb 19, PMID 11842205